# Sparcl1
Organism: Mus musculus
Protein name: SPARC-like protein 1

Receptors in cell-cell communication lists:
NONE: listed by Yuzwa 2016